Organism: Micrococcineae
Source: RegPrecise 3
Regulator type: Transcription factor
Regulation mode: repressor (activator)
Genomes: Brevibacterium linens BL2 (8 genes); Renibacterium salmoninarum ATCC 33209 (8 genes); Arthrobacter aurescens TC1 (8 genes); Arthrobacter sp. FB24 (8 genes); Janibacter sp. HTCC2649 (9 genes); Kocuria rhizophila DC2201 (8 genes); Brachybacterium faecium DSM 4810 (8 genes); Arthrobacter chlorophenolicus A6 (8 genes); Beutenbergia cavernae DSM 12333 (8 genes); Jonesia denitrificans DSM 20603 (8 genes); Kytococcus sedentarius DSM 20547 (4 genes)
Most common sites: ATGCATAACAATTCGA, TGGTATAGTTATACAT, GCGAATAGTGATGCAT, ATGCATAAATATTTAC, ATGCATAAATATCGGA, ATGCATAAATATCGGG

Regulated gene orthologs, most conserved first:
- argG (Argininosuccinate synthase (EC 6.3.4.5)): 11 of 11 genomes (BlinB01001102, RSal33209_0783, AAur_1637, Arth_1502, JNB_04595, KRH_15490, Bfae_21680, Achl_1503, Bcav_2367, Jden_1117, Ksed_10110)
- argF (Ornithine carbamoyltransferase (EC 2.1.3.3)): 11 of 11 genomes (BlinB01003665, RSal33209_0781, AAur_1635, Arth_1500, JNB_04350, KRH_15530, Bfae_21700, Achl_1501, Bcav_2369, Jden_1115, Ksed_10130)
- argR (Arginine metabolism transcriptional regulator ArgR, ArgR family): 11 of 11 genomes (BlinB01003666, RSal33209_0782, AAur_1636, Arth_1501, JNB_04345, KRH_15520, Bfae_21690, Achl_1502, Bcav_2368, Jden_1116, Ksed_10120)
- argH (Argininosuccinate lyase (EC 4.3.2.1)): 11 of 11 genomes (BlinB01003667, RSal33209_0784, AAur_1638, Arth_1503, JNB_04340, KRH_15480, Bfae_21670, Achl_1504, Bcav_2366, Jden_1118, Ksed_10100)
- argC (N-acetyl-gamma-glutamyl-phosphate reductase (EC 1.2.1.38)): 10 of 11 genomes (BlinB01003661, RSal33209_0777, AAur_1631, Arth_1496, JNB_04375, KRH_15570, Bfae_21740, Achl_1497, Bcav_2373, Jden_1111)
- argJ (Glutamate N-acetyltransferase (EC 2.3.1.35) / N-acetylglutamate synthase (EC 2.3.1.1)): 10 of 11 genomes (BlinB01003662, RSal33209_0778, AAur_1632, Arth_1497, JNB_04365, KRH_15560, Bfae_21730, Achl_1498, Bcav_2372, Jden_1112)
- argB (Acetylglutamate kinase (EC 2.7.2.8)): 10 of 11 genomes (BlinB01003663, RSal33209_0779, AAur_1633, Arth_1498, JNB_04360, KRH_15550, Bfae_21720, Achl_1499, Bcav_2371, Jden_1113)
- argD (Acetylornithine aminotransferase (EC 2.6.1.11) / N-succinyl-L,L-diaminopimelate aminotransferase (EC 2.6.1.17)): 10 of 11 genomes (BlinB01003664, RSal33209_0780, AAur_1634, Arth_1499, JNB_04355, KRH_15540, Bfae_21710, Achl_1500, Bcav_2370, Jden_1114)
- JNB_04370 (Hypothetical protein): 1 of 11 genomes (JNB_04370)

Regulog: ArgR - Micrococcineae
Biological process: Arginine biosynthesis
Effector: Arginine
Regulator family: ArgR
